Caspase-8 and -10 mediated induction of NF-kB

Organism: Gallus gallus
Source: Reactome R-GGA-1227739; GO: activation of NF-kappaB-inducing kinase activity (GO:0007250)

In mammals, virus-triggered RIG-1 or MDA5 receptor complex has been shown to recruit initiator caspases-8 and -10 via adapter FADD (Fas-associated death domain-containing protein) leading to NF-kB activation [Takahashi K et al 2006]. Other FADD and caspase-interacting adaptors - RIP-1(receptor interacting protein-1) and TRADD (TNFR-associated death domain) - have been also implicated in RLR-dependent antiviral responses [Kawai T et al 2005, Balachandran M et al 2004, Michallet MC et al 2008]. FADD, TRADD and RIP-1 form signaling complexes that coordinate both apoptotic and non-apoptotic functions of caspases.
It has been suggested that large prodomains with DED (death effector domains) of caspases-8/10 can function as a bridge to link downstream mediators like IKK complex to the adaptor proteins [Chaudhary PM et al 2000, Lamkanfi M et al 2006]. Recruitment of caspases-8/10 to activated receptor complex is also believed to result in conformational changes leading to caspase auto-proteolysis. Processed caspases were shown to activate NF-kB signaling. However, the detailed mechanism of caspase-mediated NF-kB induction remains unclear [Takahashi K et al 2006, Lamkanfi M et al 2006].
Evidence (PubMed): 16585540, 15549108, 11002417, 18439848, 16618810, 12884866

Part of: RLR (RIG-like receptor) mediated induction of IFN alpha/beta

Steps in order:

1. IPS1 interacts with TRADD, RIP1 and FADD
Equation: 2 TRADD [cytosol] + 2 RIP1 (RIP-1) [cytosol] + 2 FADD (ENSGALP00000012326) [cytosol] + dsRNA:MDA5:IPS1 [mitochondrial outer membrane] → dsRNA:MDA5:IPS1:TRADD:FADD:RIP1 [mitochondrial outer membrane]
Mammalian IPS-1 was shown to interact with death domain (DD)-containing proteins FADD (Fas-associated death domain), RIP-1(receptor-interacting protein)and TRADD (TNFR-associated death domain) to mediate NFkB activation.
Where:
  dsRNA:MDA5:IPS1 = complex of viral dsRNA:MDA5, 2 MAVS (RCJMB04_11a3)
  viral dsRNA:MDA5 = complex of 2 MDA5, IBV dsRNA intermediate form
  dsRNA:MDA5:IPS1:TRADD:FADD:RIP1 = complex of 2 FADD (ENSGALP00000012326), 2 RIP1 (RIP-1), 2 TRADD, dsRNA:MDA5:IPS1
Evidence (PubMed): 16127453, 15549108, 19295631, 18439848
Follows, from another pathway: Activated MDA5 binds IPS-1 (in RLR (RIG-like receptor) mediated induction of IFN alpha/beta)
Next: step 2

2. Caspase 8 or 10 recruitment to IPS1 complex followed by their dimerization
Equation: dsRNA:MDA5:IPS1:TRADD:FADD:RIP1 [mitochondrial outer membrane] + 2 procaspase 8 or 10 [cytosol] → dsRNA:MDA5:IPS1:TRADD:FADD:RIP1:procaspase 8 or 10 dimer [mitochondrial outer membrane]
Induction of inflammatory cytokines in response to poly(I:C) was reduced in caspase -8/10 deficient human embryonic kidney 293(HEK293) cells [Takahashi K et al 2006]. Mammalian caspase-8 and caspase 10 are two large prodomain initiator caspases consisting of two DEDs (death effector domain) through which they interact with the death domain containing adaptors. Caspases-8/10 also contain catalytic domain with highly conserved QACQG motif. Cys residue in the QACQG motif is involved in their catalytic activity.
Recruitment of caspases-8 and -10 to the activated receptor complexes is believed to result in procaspase homodimerization and conformational changes, that are followed by proteolytic cleavage [Chen M et al 2002, Boatright KM et al 2003, Keller N et al 2009]. Proteolytic processing of the caspases-8/10 is required to activate NFkB [Shikama Y et al 2003]. In addition, poly(I:C) stimulation induced the processing of caspase-8/10 in HEK293 cells [Takahashi K et al 2006]. The processing is thought to occur by the autocatalytic cross-cleavage [YangX et al 1998, Oberst A et al 2010, Chang DW et al 2003]. Further downstream signaling processes to NFkB activation are mediated by the DED-containing prodomains of caspases-8/10, but do not require their catalytic domain [Shikama Y et al 2003, Chaudhary PM et al 2000, Takahashi K et al 2006]. The detailed mechanism of caspase mediated NFkB activation remains unclear.
The formation of heterodimers with caspase's homologue FLIP has been reported to induce NFkB activation [Boatright KM et al 2004, Kataoka T et al 2005, Pop C et al 2011].
Predicted chicken caspase-8 and caspase-10 proteins show 51 and 44% overall amino acid sequence identity to their human orthologs respectively. Sequence alignment of chicken and human caspases-8 and -10 revealed that the catalytic QACQG motif is conserved in the chicken orthologs. Due to lack of structural data this project does not describe a processing of chicken caspases.
Where:
  procaspase 8 or 10 = any of procaspase 10 (ENSGALP00000013506), procaspase 8 (CASP8)
  dsRNA:MDA5:IPS1:TRADD:FADD:RIP1:procaspase 8 or 10 dimer = complex of procaspase 8/10 dimer, dsRNA:MDA5:IPS1:TRADD:FADD:RIP1
  procaspase 8/10 dimer = any of procaspase 10 dimer, procaspase 8 dimer
  procaspase 10 dimer = complex of 2 procaspase 10 (ENSGALP00000013506)
  procaspase 8 dimer = complex of 2 procaspase 8 (CASP8)
Evidence (PubMed): 11717445, 15833082, 16585540, 11002417, 15209560, 12620239, 16618810, 19278658, 9659928, 12912912, 21235526, 12399450, 20308068, 12884866
Next: step 3

3. Recruitment of IKK complex
Equation: dsRNA:MDA5:IPS1:TRADD:FADD:RIP1:procaspase 8 or 10 dimer [mitochondrial outer membrane] + IKKs_complex (Inhibitor of kappa B kinases) [cytosol] → dsRNA:MDA5:IPS1:TRADD:FADD:RIP1:caspase8 or 10 dimer:IKKcomplex [mitochondrial outer membrane]
In mammals, IKKs (IkB kinase complex) were shown to interact with DED-containing prodomains of caspases-8/10 resulting in NFkB activation
Where:
  IKKs_complex (Inhibitor of kappa B kinases) = complex of Inhibitor of NF kappa B kinase(IKKA)_subunit alpha (CHUK), IKBKB(IKK_beta) (RCJMB04_29g15)
  dsRNA:MDA5:IPS1:TRADD:FADD:RIP1:caspase8 or 10 dimer:IKKcomplex = complex of dsRNA:MDA5:IPS1:TRADD:FADD:RIP1:procaspase 8 or 10 dimer, IKKs_complex (Inhibitor of kappa B kinases)
Evidence (PubMed): 11002417, 12884866

Members (9): CASP8, CHUK, ENSGALP00000012326, ENSGALP00000013506, MDA5, RCJMB04_11a3, RCJMB04_29g15, RIP-1, TRADD